De novo and salvage pathways to reduced folate, and (dashed boxed) the thymidylate cycle
Targeting Purine and Pyrimidine Metabolism in Human Apicomplexan Parasites. John E. Hyde. Curr Drug Targets. ;8(1):31-47. PMC2720675, F2

De novo and salvage pathways to reduced folate, and (dashed boxed) the thymidylate cycle. Polyglutamated forms of folate (known to be the preferred substrates in other organisms, and experimentally demonstrated in P. falciparum [, ]) are omitted for clarity. The triphosphate group is removed from 7,8-dihydroneopterin before the DHNA step, but it is not yet known whether this is by a non-enzymatic loss of pyrophosphate and subsequent removal of the final phosphate by a non-specific phosphatase activity, or whether the entire step is enzymatically catalysed. Genes encoding a DHNA activity are as yet unidentified in Plasmodium and Toxoplasma. The oxidation state of salvaged folate is unspecified, although the major form in the human host is 5-methyltetrahydrofolate. Experimental evidence for folate salvage in P. falciparum and Toxoplasma has been established, but is lacking for Cryptosporidium, despite its evident necessity (see text). The targets of current antifolate drugs in clinical use against malaria and toxoplasmosis are DHPS and DHFR. P,T,C indicate that the pathway or step is utilised in Plasmodium, Toxoplasma and Cryptosporidium respectively. For abbreviations of enzymes (boxed), see text.
